ADP-L-glycero-beta-D-manno-heptose biosynthesis in Helicobacter hepaticus (strain ATCC 51449 / 3B1)

Class: Nucleotide-sugar biosynthesis

Sub-pathway: ADP-L-glycero-beta-D-manno-heptose from D-glycero-beta-D-manno-heptose 7-phosphate
Step 1 of 4: Bifunctional protein HldE, gene hldE (HH_1532), UniProt Q7VFZ3, EC 2.7.1.167, 2.7.7.70
  D-glycero-beta-D-manno-heptose 7-phosphate + ATP = D-glycero-beta-D-manno-heptose 1,7-bisphosphate + ADP + H(+) [RHEA:27473]
  D-glycero-beta-D-manno-heptose 1-phosphate + ATP + H(+) = ADP-D-glycero-beta-D-manno-heptose + diphosphate [RHEA:27465]
  Function: Catalyzes the phosphorylation of D-glycero-D-manno-heptose 7-phosphate at the C-1 position to selectively form D-glycero-beta-D-manno-heptose-1,7-bisphosphate.
  Function: Catalyzes the ADP transfer from ATP to D-glycero-beta-D-manno-heptose 1-phosphate, yielding ADP-D-glycero-beta-D-manno-heptose.
  Evidence for the pathway: by sequence model
Step 3 of 4: Bifunctional protein HldE, gene hldE (HH_1532), UniProt Q7VFZ3, EC 2.7.1.167, 2.7.7.70
  D-glycero-beta-D-manno-heptose 7-phosphate + ATP = D-glycero-beta-D-manno-heptose 1,7-bisphosphate + ADP + H(+) [RHEA:27473]
  D-glycero-beta-D-manno-heptose 1-phosphate + ATP + H(+) = ADP-D-glycero-beta-D-manno-heptose + diphosphate [RHEA:27465]
  Evidence for the pathway: by sequence model
